Pathway: selenocysteinyl-tRNA(Sec) biosynthesis
Organism: Salmonella arizonae (strain ATCC BAA-731 / CDC346-86 / RSK2980)

Class: Aminoacyl-tRNA biosynthesis

Sub-pathway: L-seryl-tRNA(Sec) from L-serine and tRNA(Sec)
Step 1 of 1: Serine--tRNA ligase, gene serS (SARI_02001), UniProt A9MHZ1, EC 6.1.1.11
  tRNA(Ser) + L-serine + ATP = L-seryl-tRNA(Ser) + AMP + diphosphate + H(+) [RHEA:12292]
  tRNA(Sec) + L-serine + ATP = L-seryl-tRNA(Sec) + AMP + diphosphate + H(+) [RHEA:42580]
  Location: Cytoplasm
  Evidence for the pathway: by sequence model

Sub-pathway: selenocysteinyl-tRNA(Sec) from L-seryl-tRNA(Sec) (bacterial route)
Step 1 of 1: L-seryl-tRNA(Sec) selenium transferase, gene selA (SARI_03965), UniProt A9MLE0, EC 2.9.1.1
  L-seryl-tRNA(Sec) + selenophosphate + H(+) = L-selenocysteinyl-tRNA(Sec) + phosphate [RHEA:22728]
  Cofactors: pyridoxal 5'-phosphate
  Location: Cytoplasm
  Function: Converts seryl-tRNA(Sec) to selenocysteinyl-tRNA(Sec) required for selenoprotein biosynthesis.
  Evidence for the pathway: by sequence model
